A compound

[Properties]
  Formula: C5H10N2O3
  Exact mass: 146.0691
  Mol weight: 146.14

[Reactions]
  (R)-5,6-Dihydrothymine + H2O <=> this compound (R03055, EC 3.5.2.2)
  this compound + H2O <=> (R)-3-Amino-2-methylpropanoate + CO2 + Ammonia (R04666, EC 3.5.1.6)

[Pathways]
  Pyrimidine metabolism (map00240)
  Metabolic pathways (map01100)

[Modules]
  Pyrimidine degradation, uracil => beta-alanine, thymine => 3-aminoisobutanoate (M00046)

Name of this compound: (R)-3-Ureidoisobutyrate
KEGG compound C21029
Also called: (R)-N-Carbamyl-beta-aminoisobutyrate

[Cross-references]
  PubChem: 254816254
  ChEBI: 182625
